# AMFR
Organism: Homo sapiens
Modification: polyubiquitination
Protein name: E3 ubiquitin-protein ligase AMFR

Substrates and sites (the sources may list a subunit or partner of the modifying enzyme):
- UBL4A: Lys48 [SIGNOR; PMID 24424410]